EC 1.3.1.87: 3-(cis-5,6-dihydroxycyclohexa-1,3-dien-1-yl)propanoate dehydrogenase (BRENDA)
Reaction: (2E)-3-(cis-5,6-dihydroxycyclohexa-1,3-dien-1-yl)prop-2-enoate + NAD+ = (2E)-3-(2,3-dihydroxyphenyl)prop-2-enoate + NADH + H+
Class: Oxidoreductases > Acting on the CH-CH group of donors > With NAD+ or NADP+ as acceptor
Synonyms: 2,3-dihydroxy-2,3-dihydrophenylpropionate dehydrogenase, 3-phenylpropionate-2',3'-dihydrodiol dehydrogenase, 3-phenylpropionate-dihydrodiol dehydrogenase, HcaB, HCAR
BRENDA pathways: 3-phenylpropionate degradation
KEGG pathways: Microbial metabolism in diverse environments; Phenylalanine metabolism
MetaCyc pathways: 3-phenylpropanoate and 3-(3-hydroxyphenyl)propanoate degradation to 2-hydroxypentadienoate; cinnamate and 3-hydroxycinnamate degradation to 2-hydroxypentadienoate

Protein:
- Escherichia coli [Diaz 1998]

Substrates and products:
- 3-phenylpropionate + NAD+ -> 3-(2,3-dihydroxyphenyl) propionate + NADH + H+; Escherichia coli [Diaz 1998]
- cis-3-(2-carboxyethenyl)-3,5-cyclohexadiene-1,2-diol + NAD+ => ? + NADH + H+; Escherichia coli [Diaz 1998]
- cis-3-(2-carboxyethyl)-3,5-cyclohexadien-1,2-diol + NAD+ => 3-(2,3-dihydroxyphenyl)propionate + NADH + H+; Escherichia coli [Diaz 1998]

Expression:
- down-regulated (when bacteria are grown in the absence of oxygen, the expression of hcaR is decreased threefold compared to growth in aerobic conditions); Escherichia coli [Diaz 1998]

Molecular weight:
- 28500 Da (calculated from amino acid sequence); Escherichia coli [Diaz 1998]

Cloning:
- expressed in Escherichia coli BL21(DE3) cells; Escherichia coli [Diaz 1998]

Purification:
- Ni-NTA column chromatography and Sephadex G-25M gel filtration; Escherichia coli [Diaz 1998]

Names used:
- 2,3-dihydroxy-2,3-dihydrophenylpropionate dehydrogenase; Escherichia coli [Diaz 1998]
- 3-phenylpropionate-2',3'-dihydrodiol dehydrogenase; Escherichia coli [Diaz 1998]
- 3-phenylpropionate-dihydrodiol dehydrogenase; Escherichia coli [Diaz 1998]
- HcaB; Escherichia coli [Diaz 1998]
- HCAR (HcaR controls expression of the neighbouring genes, hcaA1, hcaA2, hcaC, hcaB and hcaD, coding for the 3-phenylpropionate dioxygenase complex and 3-phenylpropionate-2',3'-dihydrodiol dehydrogenase); Escherichia coli [Diaz 1998]

References:
[Diaz 1998] Diaz, E.; Ferrandez, A.; Garcia, J.L. Characterization of the hca cluster encoding the dioxygenolytic pathway for initial catabolism of 3-phenylpropionic acid in Escherichia coli K-12 (1998), J. Bacteriol., 180, 2915-2923.